Pathway figure: Biosynthetic pathway of costunolide and proposed (bio)synthetic pathways for kauniolide
Paper: Kauniolide synthase is a P450 with unusual hydroxylation and cyclization-elimination activity. Qing Liu, et al. Nat Commun. 2018;9:4657. PMC6220293, F1

Caption: Biosynthetic pathway of costunolide and proposed (bio)synthetic pathways for kauniolide. a Biosynthetic pathway of costunolide. b Conversion of costunolide to parthenolide by PTS and chemical biomimetic synthesis of kauniolide from parthenolide. c Proposed biosynthesis of kauniolide and proposed biosynthetic pathway of leucodin in chicory. d Biosynthetic pathway of kauniolide, through 3α-hydroxycostunolide as intermediate, as identified in the present study. GAS germacrene A synthase, GAO germacrene A oxidase, COS costunolide synthase, PTS parthenolide synthase, p-TSA p-toluene sulphonic acid, CH2Cl2dichloromethane, RT room temperature, POCl3 phosphoryl chloride
